HXT7 (SGD:S000002750)
GO-CAM causal activity model. Organism: Saccharomyces cerevisiae S288C.

Annotated activities:
- HXT7 has D-glucose transmembrane transporter activity [mutant phenotype: PMID 20525688]
- HXT7 has fructose transmembrane transporter activity [author statement supported by traceable reference: PMID 10618490]
- HXT7 has mannose transmembrane transporter activity [author statement supported by traceable reference: PMID 10618490]
- HXT7 acts in D-glucose transmembrane transport [direct assay: PMID 12702270]
- HXT7 acts in hexose transmembrane transport [author statement supported by traceable reference: PMID 10618490]
- HXT7 acts in transmembrane transport [author statement supported by traceable reference: PMID 10618490]
- HXT7 has pentose transmembrane transporter activity [mutant phenotype: PMID 17180689]
Other statements:
- HXT7 (located in cell periphery) [high throughput direct assay: PMID 26928762]
- HXT7 (located in mitochondrion) [high throughput direct assay: PMID 14576278]
- HXT7 (located in plasma membrane) [direct assay: PMID 12469340]